Increased, cyclic adenosine monophosphate
Key event 693, AOP-Wiki

Level of organisation: Tissue
Component: object 3',5'-cyclic AMP(1-) (CHEBI:58165), action increased
Upstream events: Reduced, Maturation inducing steroid receptor signalling, oocyte; Phosphodiesterase inhibition
Downstream events: Reduced, Meiotic prophase I/metaphase I transition, oocyte; Hyperphosphorylation of ryanodine receptor (RyR2)

Part of:
- Cyclooxygenase inhibition leading to reproductive dysfunction via interference with meiotic prophase I /metaphase I transition (AOP 102, as key event)
- Phosphodiesterase inhibition leading to heart failure (AOP 558, as key event)